Innate immune recognition of Chlamydia
Clear Victory for Chlamydia: The Subversion of Host Innate Immunity. Hongliang Chen, et al. Front Microbiol. 2019;10:1412. PMC6619438, F2

Innate immune recognition of Chlamydia. Chlamydial infection can be recognized by pattern recognition receptors (PRRs) such as Toll-like receptors (TLRs), NLRs, and cGAS, which elicit strong host innate immune responses and the release of several pro-inflammatory cytokines. TLR1/2 and TLR2/6 recognize chlamydial lipopeptide/lipoprotein, and TLR4 recognizes chlamydial LPS and HSP60. Upon binding of cognate ligands, the MyD88-dependent pathway, which is common to all TLR signaling (with the exception of TLR3) is immediately activated. Whether TLR3 is involved in the recognition of chlamydial infection remains to be elucidated. The chlamydial peptidoglycan binds to the NLRs and induces the production of pro-inflammatory cytokines via nuclear factor-κB (NF-κB) or activator protein 1 (AP-1) signaling. The stimulation of cGAS by Chlamydia spp. DNA leads to the dimerization and activation of IRF3, which then translocates into the nucleus and promotes the transcription of type I IFN and IFN-inducible genes. Chlamydial components also bind to the ephrin receptor A2 (EPHA2), which in turn triggers the activation of PI3K-downstream signaling, favoring the proliferation and survival of Chlamydia.

Automatic matches of the figure's words to Homo sapiens gene names (unchecked): TLR4, CD14, TLR1, TLR6, TLR2, TLR3, EPHA2, MYD88, NOD2, CGAS, NOD1, IRAK4, IRF3
